phosphatidylglycerophosphate (1-18:1(9Z), 2-16:1) (cpd26657) in ModelSEED biochemistry

formula C40H75O13P2, charge -3, mass 828.0; SMILES CCCCCCCC/C=C\CCCCCCCC(=O)OC[C@H](COP(=O)([O-])OC[C@@H](O)COP(=O)([O-])[O-])OC(=O)CCCCCCCCCCCCCCC; InChIKey WQMDYQSTTXRXLQ-HGWHEPCSSA-K

Synonyms: phosphatidylglycerolphosphate (1-oleoyl, 2-palmitoyl); phosphatidylglycerophosphate (1-octadecenoyl(9Z), 2-palmitoyl)

MetaCyc CPDQT-520

Formed in:
- H2O [inside] + ATP [inside] + phosphatidylglycerophosphate (1-18:1(9Z), 2-16:1) [inside] => ADP [inside] + Phosphate [inside] + H+ [inside] + phosphatidylglycerophosphate (1-18:1(9Z), 2-16:1) [outside] (rxn18352, EC 3.6.3.1)
- Glycerol-3-phosphate + CDP-1-18:1(9Z)-2-16:0-glycerol <=> CMP + H+ + phosphatidylglycerophosphate (1-18:1(9Z), 2-16:1) (rxn28070, EC 2.7.8.5)
Consumed in:
- H2O + phosphatidylglycerophosphate (1-18:1(9Z), 2-16:1) => Phosphate + 1-18:1-2-16:0-phosphatidylglycerol (rxn20527, EC 3.1.3.27)